EgtB, Sulfoxide synthase (MITE MITE0000462; uniprot G7CFI3, genpept EHI13262.1)

Organism: Mycolicibacterium thermoresistibile (strain ATCC 19527 / DSM 44167 / CIP 105390 / JCM 6362 / NCTC 10409 / 316) (Mycobacterium thermoresistibile)
Cofactors: Fe
Non-heme iron enzyme that catalyzes C-S bond formation during ergothioneine biosynthesis.

Reaction 1: oxidation. Iron-dependent sulfoxidation of trimethylhistidine.
  C[N+](C)(C)[C@@H](Cc1c[nH]cn1)C(=O)O.N[C@@H](CCC(=O)N[C@@H](CS)C(=O)O)C(=O)O => C[N+](C)(C)[C@@H](Cc1c[nH]c(S(=O)C[C@H](NC(=O)CC[C@H](N)C(=O)O)C(=O)O)n1)C(=O)O [intermediate]
  reaction SMARTS: [#6:1](-[#6:2]-[#6:3](=[#8:4])-[#7:5]\[#6@@:6](-[#6:7]-[#16])-[#6:9](=[#8:10])-[#8:11])-[#6@@:12](-[#6:13](=[#8:14])-[#8:15])/[#7:16].[#6:17]1:[#7:21]:[#6:20]:[#6:19](-[#6:22]\[#6@@:23](-[#6:24](-[#8:29])=[#8:30])-[#7;+:25](-[#6:26])(-[#6:27])-[#6:28]):[#7:18]:1>>[#6:17]1(:[#7:21]:[#6:20]:[#6:19](-[#6:22]\[#6@@:23](-[#6:24](-[#8:29])=[#8:30])-[#7;+:25](-[#6:27])(-[#6:28])-[#6:26]):[#7:18]:1)-[#16](-[#6:7]\[#6@:6](-[#7:5]-[#6:3](-[#6:2]-[#6:1]-[#6@@:12](-[#6:13](-[#8:15])=[#8:14])\[#7:16])=[#8:4])-[#6:9](-[#8:11])=[#8:10])=[#8]
  EC 1.14.99.50
  evidence: In vitro assay, Site-directed mutagenesis; doi:10.1002/anie.201410045

References: doi:10.1002/anie.201410045